Ifng: innate immunity interactions
Curated in InnateDB. Organism: Mus musculus.

- Atf3 interacts with Ifng (physical association; Ifng dna). chromatin immunoprecipitation assay, macrophage, ascites, PMID 24951825
- CREM physically interacts with Ifng (physical interaction; Ifng dna). electrophoretic mobility supershift assay, PMID 9545284
- Ctcf interacts with Ifng (physical association; Ifng dna). chromatin immunoprecipitation assays, T cell, PMID 19818655
- Ezh2 interacts with Ifng (physical association; Ifng dna). chromatin immunoprecipitation assay, T-helper 1 cell, spleen, PMID 21624129
- Ifng interacts with H3f3a (physical association; Ifng dna). chromatin immunoprecipitation assays, T-helper 2 cell, PMID 15589174
- Ifng interacts with Mir29a (transcriptional regulation; Mir29a dna, Ifng rna). enzymatic study, epithelial cell, embryonic kidney cell line, PMID 21785411
- Ifng interacts with Mir29b-1 (transcriptional regulation; Mir29b-1 dna, Ifng rna). enzymatic study, epithelial cell, embryonic kidney cell line, PMID 21785411
- Ifng interacts with Mir29c (transcriptional regulation; Mir29c rna, Ifng rna). enzymatic study, epithelial cell, embryonic kidney cell line, PMID 21785411
- Ifng interacts with Nfatc2 (physical association; Ifng dna). chromatin immunoprecipitation assay, helper T cell, PMID 15684054
- Ifng interacts with Nfkb1 (physical association; Ifng dna). chromatin immunoprecipitation assays, natural killer cell, bone marrow, PMID 16481345
- Ifng interacts with Runx3 (physical association; Ifng dna). chromatin immunoprecipitation assays, T-helper 1 cell, PMID 17195845; chromatin immunoprecipitation assay, T-helper 1 cell, PMID 17195845
- Ifng interacts with Smarcc1 (physical association; Ifng dna). chromatin immunoprecipitation assays, T cell, spleen, PMID 17583733
- Ifng interacts with Smarcc2 (physical association; Ifng dna). chromatin immunoprecipitation assays, T cell, spleen, PMID 17583733
- Ifng interacts with Tbx21 (physical association; Ifng dna). chromatin immunoprecipitation assays, T-helper 1 cell, PMID 19818655; chromatin immunoprecipitation assays, T-helper 1 cell, PMID 17195845; chromatin immunoprecipitation assay, helper T cell, PMID 15684054; chromatin immunoprecipitation assay, T cell, PMID 21151104; chromatin immunoprecipitation assay, T cell, PMID 21623380
- Il5 interacts with Ifng (physical association; Ifng dna, Il5 dna). cross-linking study, T cell, PMID 15880101
- Jun physically interacts with Ifng (physical interaction; Ifng dna). electrophoretic mobility supershift assay, T cell, T-lymphocyte cell line, PMID 11801649
- Nfatc1 interacts with Ifng (physical association; Ifng dna). chromatin immunoprecipitation assays, T-helper 2 cell, PMID 18962896
- Pcgf2 interacts with Ifng (physical association; Ifng dna). chromatin immunoprecipitation assay, T-helper 1 cell, spleen, PMID 21624129
- RUNX1 interacts with Ifng (physical association; Ifng dna). chromatin immunoprecipitation assays, T-helper 1 cell, PMID 17195845
- Rad21 interacts with Ifng (physical association; Ifng dna). chromatin immunoprecipitation assays, T cell, PMID 19818655
- Rad50 interacts with Ifng (physical association; Ifng dna, Rad50 dna). cross-linking study, T cell, PMID 15880101
- Stat4 interacts with Ifng (physical association; Ifng dna). chromatin immunoprecipitation assay, T-helper 1 cell, spleen, PMID 20620946
- Stat4 interacts with Ifng (transcriptional regulation; Ifng dna). chromatin immunoprecipitation array, CD4-positive helper T cell, PMID 19710469
- Tbp interacts with Ifng (physical association; Ifng dna). chromatin immunoprecipitation assays, T cell, spleen, PMID 17583733
- Yy1 interacts with Ifng (physical association; Ifng dna). chromatin immunoprecipitation assay, T-helper 1 cell, spleen, PMID 21624129